2,6-dichloro-4-nitrophenol
Rattus norvegicus, Comparative Toxicogenomics Database, MeSH C015802

Effects on cell and tissue processes:
- 2,6-dichloro-4-nitrophenol inhibits the reaction [metaxalone results in decreased cellular metabolic process], in Hepatocytes, Cells, Cultured (PMID 37442290)
